# Stemmadenine <=> Tabersonine
KEGG reaction R05853

[Equation]
Stemmadenine <=> Tabersonine

[Substrate-product pairs]
- Tabersonine / Stemmadenine (RC02027)

[Pathways]
- Indole alkaloid biosynthesis (map00901)
- Metabolic pathways (map01100)
- Biosynthesis of secondary metabolites (map01110)

[Comment]
- unclear reaction
